Organism: Homo sapiens

Regulation collected from pathway and interaction resources:
- AR (Androgen receptor) regulates transcription of [this gene product] [HTRIdb; PMID 20610535]
- Binding partners, no direction known: MPDZ [DOMINO, HINT, HPRD, IntAct, Lit-BM-17, SPIKE; PMID 11802782, 14516276]; PTPN13 [DOMINO, HPRD, SPIKE; PMID 14516276]

Intercellular roles and location: intracellular, plasma membrane
NetPath pathways: B cell receptor (BCR)

Target: PLEKHA1
Identifier: Q9HB21
Protein name: Pleckstrin homology domain-containing family A member 1